L-methionine biosynthesis via de novo pathway in Ruminiclostridium cellulolyticum (strain ATCC 35319 / DSM 5812 / JCM 6584 / H10) (Clostridium cellulolyticum)

Class: Amino-acid biosynthesis

Sub-pathway: O-acetyl-L-homoserine from L-homoserine
Step 1 of 1: Homoserine O-acetyltransferase, gene metAA (Ccel_3331), UniProt B8I164, EC 2.3.1.31
  L-homoserine + acetyl-CoA = O-acetyl-L-homoserine + CoA [RHEA:13701]
  Location: Cytoplasm
  Function: Transfers an acetyl group from acetyl-CoA to L-homoserine, forming acetyl-L-homoserine.
  Evidence for the pathway: by sequence model
